AAE5, acyl activating enzyme 5 (Arabidopsis thaliana)
=====================================================

Lipid-related gene in the LIPID MAPS Proteome Database (LMP010960). Gene ID 831498. UniProt Q9FFE6.

Synonyms: acyl activating enzyme 5; MQK4.9; MQK4_9
Alternate names: acyl activating enzyme 5
EC Number: 6.2.1.-
Function: May act as an acid--thiol ligase that activates carboxylic acids by forming acyl-CoAs. {ECO:0000250}.
Similarity: Belongs to the ATP-dependent AMP-binding enzyme family. {ECO:0000305}.
Subcellular Location: Peroxisome {ECO:0000305}.
Tissue Specificity: Expressed in roots, stems and developing seeds. {ECO:0000269 PubMed:12805634}.
BioCyc pathways: benzoate biosynthesis I (CoA-dependent, beta-oxidative); benzoate degradation II (aerobic and anaerobic)
GO function: ligase activity (IEA)
GO process: fatty acid metabolic process (IEA)
GO component: peroxisome (IDA)
Domains: AMP-binding enzyme C-terminal domain; AMP-binding, conserved site; AMP-dependent synthetase/ligase